Lim2 (MGI:MGI:104698)
Organism: Mus musculus
Type: Gene Ontology causal activity model

Annotated activities:
- Lim2 acts causally upstream of or within lens development in camera-type eye [mutant phenotype: PMID 6877261]
- Lim2 acts causally upstream of or within lens development in camera-type eye (results in development of lens) [mutant phenotype: PMID 8812411]
- Lim2 acts causally upstream of or within camera-type eye development [mutant phenotype: PMID 9238094]
- Lim2 has structural constituent of eye lens [author statement supported by traceable reference: PMID 9238094]
Other statements:
- Lim2 (located in bicellular tight junction) [author statement supported by traceable reference: PMID 9238094]